Spermatozoa
Organism: Homo sapiens
Source: PanglaoDB, cell type

Members (9):
1. ABCA1, ABHD2, GPR55, HSPA2, HVCN1, LDHC, ODF1, PRKAA2, SLC31A1